Organism: Homo sapiens
Source: PhosphoSitePlus regulatory sites

Modified sites with a known effect (5):
- S7 phosphorylation: _MSGPVPsRARVYTD | function: intracellular localization; enzymatic activity, induced | process: cell cycle regulation; cell growth, induced; transcription, induced | other binding: DNA (induced) | PMID 37907238
- T13 phosphorylation: PSRARVYtDVNTHRP | process: transcription, induced | note: rRNA synthesis induced | PMID 24297901
- K102 acetylation: ITLADIVkDPVSRTP | domain Pkinase | function: enzymatic activity, induced | PMID 20608637
- T360 phosphorylation: SGISSVPtPSPLGPL | function: molecular association, regulation; enzymatic activity, induced | protein binding: CK2A1 (induced); PGK1 (induced) | PMID 19941816; 30392930; 36646788
- S362 phosphorylation: ISSVPTPsPLGPLAG | function: molecular association, regulation; enzymatic activity, induced | protein binding: CK2A1 (induced); PGK1 (induced) | PMID 19941816; 30392930; 36646788

Protein: CSNK2A1 (casein kinase 2 alpha 1)
Protein type: EC 2.7.11.1; KINASE; Kinase, protein; Protein kinase, Other; Protein kinase, Ser/Thr (non-receptor)
UniProt: P68400
